Pathway figure: Signal transduction of Helicobacter pylori during interaction with host cell protein receptors of epithelial and immune cells
Paper: Signal transduction of Helicobacter pylori during interaction with host cell protein receptors of epithelial and immune cells. Suneesh Kumar Pachathundikandi, et al. Gut Microbes. 2013 Nov 1;4(6):454-474. PMC3928158
Automatic matches of the figure's words to Homo sapiens gene names (unchecked): CD46, CD74, CDH1, MYC, ILK, NOD2

Caption: Figure 1. Model of Helicobacter pylori-mediated contact with host protein receptors on epithelial and immune cells to trigger bacterial binding and/or downstream signal transduction events. The interplay between gastric epithelial and various types of immune cells with bacterial pathogenicity factors modulates multiple host responses during the course of infection as indicated. (A) H. pylori expresses several adhesins, some of which can bind to a host protein receptor. One example is the AlpA and AlpB adhesins binding to the matrix protein laminin. Attached H. pylori or those swimming in the mucus can secrete virulence factors into the medium including VacA and urease. VacA is a pore-forming toxin and can bind to various host surface receptors such as the RPTP tyrosine phosphatases. Internalization of VacA into cells leads to the formation of large vacuoles and gastric damage, a hallmark of the ulceration process. VacA can also trigger p38 MAP kinase activation, nuclear responses and mitochondria-associated apoptosis. (B) The H. pylori urease complex has an important function in buffering the acidic pH in the human stomach. However, urease B can also bind directly to the CD74 [MHC-II (class II major histocompatibility complex)-associated invariant chain] receptor on host cells, possibly activating the pro-inflammatory transcription factor NFκB and IL-8 release. Another receptor, CD46, acts as a bactericidal factor as it can bind to the urease A subunit and inhibits H. pylori urease activity. (C) After adherence, H. pylori can translocate effector molecules, such as CagA and peptidoglycan, into the host cell using a type IV secretion system (T4SS)-dependent process. Peptidoglycan binds to the intracellular receptor NOD1, activating transcription factors NFκB or IRF7 to stimulate the secretion of IL-8 or interferon-γ (IFNγ), respectively. (D) Injection of CagA requires various indicated T4SS pilus components and a host protein receptor, integrin β1. Since integrins are normally basolateral receptors, it is not yet clear if injection of CagA appears at apical or basolateral surfaces. However, injected CagA can interact with a number of host cell signaling molecules to trigger several signaling cascades as shown. For example, CagA can bind to PAR-1 and E-cadherin, possibly affecting cell polarity. CagA also contributes to sustained NFκB activity, inhibition of gastric acid production and cell elongation by targeting the actin-binding protein cortactin. (E) The H. pylori T4SS can also activate a number of receptor tyrosine kinases (RTKs) including EGFR, ErbB2, ErbB3 and c-Met which play various roles as indicated. Some yet undefined inhibitory activities on EGFR activation and wound healing have been attributed to VacA. (F) H. pylori targets the glycoprotein receptor GP130 using CagA (phosphorylated by Src and Abl kinases) to activate signal transducer and activation of transcription (STAT) signaling. (G) A novel CagL→integrin αvβ5signaling complex was characterized to trigger gastrin expression. CagL can also bind to another integrin member, αvβ3, but the resulting downstream signaling is not yet clear. (H) Targeting of tight junctions and E-cadherin-based adherens junctions by the serine protease HtrA and CagA contribute to the disruption of the epithelial barrier. These events may cause leakage of nutrients into the gastric lumen and the ability of H. pylori to cross the epithelial layer by a paracellular pathway. H. pylori and bacterial antigens reach the lamina propria. For example, VacA can bind here to fibronectin in the extracellular matrix. (I) VacA also exhibits suppressive effects on immune cell function in vitro. VacA can interact with the integrin member β2 (CD18) on T-cells, which inhibits the transcription factor NFAT and IL-2 secretion, resulting in a blockade of T-cell activation and proliferation. Interestingly, it seems that CagA has some counteracting activities by activating NFAT via Ca2+-dependent calcineurin (Cn) signaling. (J) Urease B and VacA can also inhibit antigen presentation in B cells, possibly by interfering with antigen loading. (K) VacA was also reported to prevent phagosome-lysosome fusion in macrophages by recruiting the coat protein TACO (coronin 1) and can block integrin-linked kinase (ILK) to prevent the production of reactive oxygen species (ROS), thus supporting bacterial survival. (L) In addition, infection with H. pylori is accompanied by the formation of large homotypic aggregates of macrophages in a T4SS-dependent manner. This occurs through upregulation and recruitment of the intracellular adhesion molecule ICAM-1 to the cell surface, which then mediates aggregation via its ligand LFA-1, a signaling pathway that may regulate cell-cell interactions, inflammatory responses or inhibits bacterial uptake. (M) There are also various reports showing that H. pylori lipopolysaccharide (LPS) can activate the toll-like receptors TLR2 and/or TLR4 to stimulate NFκB and innate immune responses. (N) Recent data suggest that the H. pylori T4SS can also induce the host inflammasome in mice, which is regulating important innate immune functions. This requires the cooperative interaction among host innate immune receptors TLR2, NOD2, and NLRP3 as important regulators of caspase-1 and IL-1β activation in dendritic cells as indicated. For more details and references, see text and .
